PCDHA11: pathway-derived functional interactions
Reactome functional interaction network. Organism: Homo sapiens.

PCDHA11 is acted on by [catalysis, same complex, shared input] CTNNB1.
PCDHA11 is functionally linked, without direction, to [same complex, shared input] ACTA1, ACTA2, ACTB, ACTBL2, ACTC1, ACTG1, ACTG2, CTNNA2.
PCDHA11 is functionally linked, without direction, to [same complex] CTNNA1, CTNNA3, CTNNAL1.
PCDHA11 is functionally linked, without direction, to [shared input] CDH1, CDH10, CDH11, CDH12, CDH13, CDH15, CDH16, CDH17, CDH18, CDH19, CDH20, CDH22, CDH23, CDH24, CDH3, CDH4, CDH5, CDH6, CDH7, CDH8, CDH9, CDHR1, CDHR2, CELSR1, CELSR2, CELSR3, DCHS1, FAT1, FAT2, PCDH1, PCDH10, PCDH11X, PCDH11Y, PCDH12, PCDH15, PCDH20, PCDH7, PCDH8, PCDH9, PCDHA1, PCDHA10, PCDHA12, PCDHA13, PCDHA2, PCDHA3, PCDHA4, PCDHA5, PCDHA6, PCDHA7, PCDHA8, PCDHA9, PCDHAC1, PCDHAC2, PCDHB1, PCDHB10, PCDHB11, PCDHB12, PCDHB13, PCDHB14, PCDHB15, PCDHB16, PCDHB2, PCDHB3, PCDHB4, PCDHB5, PCDHB6, PCDHB7, PCDHB8, PCDHGA1, PCDHGA10, PCDHGA11, PCDHGA12, PCDHGA2, PCDHGA3, PCDHGA5, PCDHGA6, PCDHGA7, PCDHGA8, PCDHGB1, PCDHGB2, PCDHGB4, PCDHGB6, PCDHGB7, PCDHGC3, PCDHGC4, PCDHGC5.